RHEA:17381: linoleate isomerase

Enzyme classification: EC 5.2.1.5, linoleate isomerase
Equation: (9Z,12Z)-octadecadienoate = (9Z,11E)-octadecadienoate
Left side:
- (9Z,12Z)-octadecadienoate [linoleate]: CHEBI:30245; formula C18H31O2, charge -1; SMILES CCCCC/C=C\C/C=C\CCCCCCCC(=O)[O-]
Right side:
- (9Z,11E)-octadecadienoate [9-cis,11-trans-octadecadienoate]: CHEBI:17539; formula C18H31O2, charge -1; SMILES CCCCCC/C=C/C=C\CCCCCCCC(=O)[O-]
Reaction SMILES (left to right): CCCCC/C=C\C/C=C\CCCCCCCC(=O)[O-]>>CCCCCC/C=C/C=C\CCCCCCCC(=O)[O-]
Status: approved, chemically balanced.
Gene Ontology function: GO:0050058 linoleate isomerase activity
Cross-references: MetaCyc LINOLEATE-ISOMERASE-RXN; KEGG R03627

Literature: PMID:5633396
